Activation pathway of bemnifosbuvir
In Vitro and Clinical Evaluation of Potential Interactions of Bemnifosbuvir with Drug Transporters. Xiao‐Jian Zhou, et al. J Clin Pharmacol. 2025 Sep 27;66(2). PMC12859174, F1

Activation pathway of bemnifosbuvir. 5′‐NTase, 5′‐nucleotidase; ADALP, adenosine deaminase‐like protein; CatA, cathepsin A; CES1, carboxylesterase 1; GUK1, guanylate kinase 1; HINT1, histidine triad nucleotide binding protein 1; NDPK, nucleoside‐diphosphate kinase

Possible Homo sapiens genes, matched automatically to the figure's text: CES1, HINT1, GUK1
